Lipoprotein biosynthesis (signal peptide cleavage) in Enterococcus faecalis (strain ATCC 700802 / V583)

Class: Protein modification

Member: Lipoprotein signal peptidase, gene lspA (EF_1723), UniProt Q834D8, EC 3.4.23.36
  Release of signal peptides from bacterial membrane prolipoproteins. Hydrolyzes -Xaa-Yaa-Zaa-|-(S,diacylglyceryl)Cys-, in which Xaa is hydrophobic (preferably Leu), and Yaa (Ala or Ser) and Zaa (Gly or Ala) have small, neutral side chains.
  Location: Cell membrane; Multi-pass membrane protein
  Function: This protein specifically catalyzes the removal of signal peptides from prolipoproteins.
  Evidence for the pathway: by sequence model
